Type: protein
Organism: Homo sapiens

Targets:
[this protein] down-regulates the activity of MMP2 by binding. PMID 9344465
[this protein] down-regulates the activity of MMP9 by binding. PMID 9344465

Regulator: PZP
Identifier: P20742
Protein name: Pregnancy zone protein